Trp73 (MGI:MGI:1336991)
GO-CAM causal activity model. Organism: Mus musculus.

Annotated activities:
- Trp73 has DNA binding [PMID 16363065]
- Trp73 has DNA-binding transcription factor activity [PMID 15678106]
- Trp73 acts causally upstream of or within release of cytochrome c from mitochondria [PMID 15483136]
- Trp73 acts causally upstream of or within post-embryonic development [PMID 15483136]
- Trp73 acts causally upstream of or within regulation of neuron apoptotic process [PMID 15483136]
- Trp73 acts causally upstream of or within negative regulation of JUN kinase activity [PMID 15483136]
- Trp73 acts causally upstream of or within negative regulation of neuron apoptotic process [PMID 10894779, PMID 12427836]
- Trp73 acts causally upstream of or within regulation of mitotic cell cycle [PMID 18634800]
- Trp73 acts causally upstream of or within DNA damage response [PMID 16044147]
- Trp73 acts causally upstream of or within positive regulation of cell size [PMID 15483136]
- Trp73 acts causally upstream of or within negative regulation of cardiac muscle cell proliferation [PMID 18634800]
- Trp73 acts causally upstream of or within positive regulation of intrinsic apoptotic signaling pathway in response to DNA damage by p53 class mediator [PMID 15983387]
- Trp73 acts causally upstream of or within hippocampus development [PMID 10716451]
- Trp73 acts causally upstream of or within neuron development [PMID 12427836]
- Trp73 acts causally upstream of or within regulation of gene expression [PMID 18634800]
- Trp73 acts causally upstream of or within cerebrospinal fluid secretion [PMID 10716451]
- Trp73 acts causally upstream of or within positive regulation of apoptotic signaling pathway [PMID 16044147]
- Trp73 acts causally upstream of or within digestive tract morphogenesis [PMID 10716451]
- Trp73 acts causally upstream of or within positive regulation of DNA-templated transcription [PMID 16044147]
- Trp73 acts causally upstream of or within inflammatory response [PMID 10716451]
- Trp73 acts causally upstream of or within forebrain development (results in development of cerebral cortex) [PMID 15525772]
- Trp73 has p53 binding; input Trp53 [PMID 10894779]
- Trp73 has protein binding; input Mapk8 [PMID 15483136]
- Trp73 has protein binding [PMID 31028178]
Other statements:
- Trp73 (located in nucleus (part of Cajal-Retzius cell; part of cerebral cortex)) [PMID 15525772]
- Trp73 (located in nucleus) [PMID 14555234]